RHEA:66356: (5R,7aS)-5-hydroxy-7a-methyl-1-oxo-2,3,5,6,7,7a-hexahydro-1H-indene-carboxyl-CoA + NAD(+) = (7aS)-7a-methyl-1,5-dioxo-2,3,5,6,7,7a-hexahydro-1H-indene-carboxyl-CoA + NADH + H(+)

Left side:
- (5R,7aS)-5-hydroxy-7a-methyl-1-oxo-2,3,5,6,7,7a-hexahydro-1H-indene-carboxyl-CoA [(5R,7aS)-5-hydroxy-7a-methyl-1-oxo-2,3,5,6,7,7a-hexahydro-1H-indene-carboxyl-CoA(4−)]: CHEBI:167096; formula C32H44N7O19P3S, charge -4; SMILES CC(C)(COP(=O)([O-])OP(=O)([O-])OC[C@H]1O[C@@H](n2cnc3c(N)ncnc32)[C@H](O)[C@@H]1OP(=O)([O-])[O-])[C@@H](O)C(=O)NCCC(=O)NCCSC(=O)C1=C2CCC(=O)[C@@]2(C)CC[C@H]1O
- NAD(+) [NAD(1−)]: CHEBI:57540; formula C21H26N7O14P2, charge -1; SMILES NC(=O)c1ccc[n+]([C@@H]2O[C@H](COP(=O)([O-])OP(=O)([O-])OC[C@H]3O[C@@H](n4cnc5c(N)ncnc54)[C@H](O)[C@@H]3O)[C@@H](O)[C@H]2O)c1
Right side:
- (7aS)-7a-methyl-1,5-dioxo-2,3,5,6,7,7a-hexahydro-1H-indene-carboxyl-CoA [(7aS)-7a-methyl-1,5-dioxo-2,3,5,6,7,7a-hexahydro-1H-indene-carboxyl-CoA(4−)]: CHEBI:167100; formula C32H42N7O19P3S, charge -4; SMILES CC(C)(COP(=O)([O-])OP(=O)([O-])OC[C@H]1O[C@@H](n2cnc3c(N)ncnc32)[C@H](O)[C@@H]1OP(=O)([O-])[O-])[C@@H](O)C(=O)NCCC(=O)NCCSC(=O)C1=C2CCC(=O)[C@@]2(C)CCC1=O
- NADH [NADH(2−)]: CHEBI:57945; formula C21H27N7O14P2, charge -2; SMILES NC(=O)C1=CN([C@@H]2O[C@H](COP(=O)([O-])OP(=O)([O-])OC[C@H]3O[C@@H](n4cnc5c(N)ncnc54)[C@H](O)[C@@H]3O)[C@@H](O)[C@H]2O)C=CC1
- H(+) [hydron]: CHEBI:15378; formula H, charge 1; SMILES [H+]
Reaction SMILES (left to right): CC(C)(COP(=O)([O-])OP(=O)([O-])OC[C@H]1O[C@@H](N2C=NC3=C2N=CN=C3N)[C@H](O)[C@@H]1OP(=O)([O-])[O-])[C@@H](O)C(=O)NCCC(=O)NCCSC(=O)/C1=C2\CCC(=O)[C@@]2(C)CC[C@H]1O.NC(=O)C1=CC=C[N+]([C@@H]2O[C@H](COP(=O)([O-])OP(=O)([O-])OC[C@H]3O[C@@H](N4C=NC5=C4N=CN=C5N)[C@H](O)[C@@H]3O)[C@@H](O)[C@H]2O)=C1>>CC(C)(COP(=O)([O-])OP(=O)([O-])OC[C@H]1O[C@@H](N2C=NC3=C2N=CN=C3N)[C@H](O)[C@@H]1OP(=O)([O-])[O-])[C@@H](O)C(=O)NCCC(=O)NCCSC(=O)/C1=C2\CCC(=O)[C@@]2(C)CCC1=O.NC(=O)C1=CN([C@@H]2O[C@H](COP(=O)([O-])OP(=O)([O-])OC[C@H]3O[C@@H](N4C=NC5=C4N=CN=C5N)[C@H](O)[C@@H]3O)[C@@H](O)[C@H]2O)C=CC1.[H+]
Status: approved, chemically balanced.
Cross-references: MetaCyc RXN-19797

Enzymes curated in Swiss-Prot (1 proteins, 1 organisms):
- Mycobacterium tuberculosis (strain ATCC 25618 / H37Rv): ipdF, (5R,7aS)-5-hydroxy-7a-methyl-1-oxo-2,3,5,6,7,7a-hexahydro-1H-indene-carboxyl-CoA reductase (I6YCF0; physiological direction left-to-right; curator inference; PMID:28377529)

Literature: PMID:28377529
